Reaction: S-adenosyl-L-homocysteine + H(+) + tRNA containing N1-methylguanine = S-adenosyl-L-methionine + tRNA guanine
Mass and charge balanced.
Compounds:
- S-adenosyl-L-homocysteine (MNXM1102167; chebi:57856), C14H20N6O5S, charge 0, SMILES NC1=NC=NC2=C1N=CN2[C@@H]1O[C@H](CSCC[C@H]([NH3+])C(=O)[O-])[C@@H](O)[C@H]1O
- H(+) (MNXM1; mnx:PROTON), H, charge 1, SMILES [H+]
- tRNA containing N1-methylguanine (MNXM6426; keggC:C04157), C21H32N5O20P3*2, charge 0, SMILES [*][C@@H]1O[C@H](COP(=O)(O)O[C@H]2[C@@H](O)[C@H](N3C=NC4=C3N=C(N)N(C)C4=O)O[C@@H]2COP(=O)(O)O[C@H]2[C@@H](O)[C@H]([*])O[C@@H]2COP(=O)(O)O)[C@@H](O)[C@H]1O
- S-adenosyl-L-methionine (MNXM1363767; chebi:59789), C15H23N6O5S, charge 1, SMILES C[S+](CC[C@H]([NH3+])C(=O)[O-])C[C@H]1O[C@@H](N2C=NC3=C2N=CN=C3N)[C@H](O)[C@@H]1O
- tRNA guanine (MNXM735035; keggC:C01977), C20H30N5O20P3*2, charge 0, SMILES [*][C@@H]1O[C@H](COP(=O)(O)O[C@H]2[C@@H](O)[C@H](N3C=NC4=C3N=C(N)NC4=O)O[C@@H]2COP(=O)(O)O[C@H]2[C@@H](O)[C@H]([*])O[C@@H]2COP(=O)(O)O)[C@@H](O)[C@H]1O

The same reaction in each source database:
- KEGG: S-Adenosyl-L-methionine + tRNA guanine <=> S-Adenosyl-L-homocysteine + C04157

Names: S-adenosyl-L-methionine:tRNA guanine N1-methyltransferase; S-adenosyl-L-methionine:tRNA (guanine-N1-)-methyltransferase; tRNA (guanine(37)-N(1))-methyltransferase
EC numbers: 2.1.1.228 (tRNA (guanine(37)-N(1))-methyltransferase)
Source identifiers: KEGG R00597
MetaNetX MNXR146981
